titanium alloy (TiAl6V4)
Mus musculus, Comparative Toxicogenomics Database, MeSH C031462

Titanium alloy (TiAl6V4) results in increased expression of mRNA:
- Il6 (PMID 11761173)

Interactions in context:
- [Chromium Alloys co-treated with titanium alloy (TiAl6V4) co-treated with titanium nitride co-treated with Silicon Dioxide] results in increased expression of IL1A protein (PMID 12168658)
- lipopolysaccharide, E coli O55-B5 promotes the reaction [[Chromium Alloys co-treated with titanium alloy (TiAl6V4) co-treated with titanium nitride co-treated with Silicon Dioxide] results in increased expression of IL1A protein] (PMID 12168658)
- [Chromium Alloys co-treated with titanium alloy (TiAl6V4) co-treated with titanium nitride co-treated with Silicon Dioxide] results in increased expression of IL1B protein (PMID 12168658)
- lipopolysaccharide, E coli O55-B5 promotes the reaction [[Chromium Alloys co-treated with titanium alloy (TiAl6V4) co-treated with titanium nitride co-treated with Silicon Dioxide] results in increased expression of IL1B protein] (PMID 12168658)
- [Chromium Alloys co-treated with titanium alloy (TiAl6V4) co-treated with titanium nitride co-treated with Silicon Dioxide] results in increased expression of TNF protein (PMID 12168658)
- lipopolysaccharide, E coli O55-B5 promotes the reaction [[Chromium Alloys co-treated with titanium alloy (TiAl6V4) co-treated with titanium nitride co-treated with Silicon Dioxide] results in increased expression of TNF protein] (PMID 12168658)
